Myosin-IIIa (gene MYO3A, UniProt Q8NEV4, HMDBP01156, locus 10p11.1)

Organism: Homo sapiens
Type: enzyme
EC: 2.7.11.1
Location: Cytoplasm; cytoskeleton
General function: Involved in motor activity
Specific function: Probable actin-based motor with a protein kinase activity. Probably plays a role in vision and hearing
Domains: Pkinase (PF00069), IQ (PF00612), Myosin_head (PF00063)

Associated metabolites
Adenosine triphosphate; ADP

Gene Ontology
Component: myosin complex; protein complex; macromolecular complex
Function: nucleoside-triphosphatase activity; hydrolase activity, acting on acid anhydrides; hydrolase activity, acting on acid anhydrides, in phosphorus-containing anhydrides; pyrophosphatase activity; protein kinase activity; protein serine/threonine kinase activity; motor activity; kinase activity; nucleoside binding; transferase activity, transferring phosphorus-containing groups; purine nucleoside binding; transferase activity; adenyl nucleotide binding; hydrolase activity; catalytic activity; binding; adenyl ribonucleotide binding; atp binding
Process: metabolic process; protein amino acid phosphorylation; phosphorylation; phosphate metabolic process; phosphorus metabolic process; cellular metabolic process

References
PMID 15302935, PMID 15164054, PMID 17344846, PMID 10936054, PMID 12032315